SdhR2 regulon
Geobacter sp. M21, RegPrecise 3

Biological process: Tricarboxylic acid cycle
Regulator family: GntR/Others
Regulator locus tag: GM21_3878
Regulog: SdhR2 - Desulfuromonadales
Regulator type: Transcription factor
Size: 31 genes in 9 operons
Method: comparative genomics reconstruction; positions are relative to the first gene's start codon

Regulated operons:
- acnB. Site: CTGTATACAGTATCCAC at -92 (score 5.6). Genes: acnB (GM21_2989): Aconitate hydratase 2 (EC 4.2.1.3) / 2-methylisocitrate dehydratase (EC 4.2.1.99).
- gltA. Site: TTGTATACAGTATACCT at -131 (score 5.7). Genes: gltA (GM21_2561): Citrate synthase (si) (EC 2.3.3.1).
- sdhC-sdhA-frdB. Site: TTGTATGCTGTATACAA at -290 (score 6.2). Genes: sdhC (GM21_0912): Succinate dehydrogenase cytochrome b558 subunit; sdhA (GM21_0913): Succinate dehydrogenase flavoprotein subunit (EC 1.3.99.1); frdB (GM21_0914): Succinate dehydrogenase iron-sulfur protein (EC 1.3.99.1).
- sfrB-sfrA. Site: CTGGATACTGTATACAA at -99 (score 5.9). Genes: sfrB (GM21_0672): Fe(III) reductase, beta subunit; sfrA (GM21_0673): Fe(III) reductase, alpha subunit.
- icd-mdh-Gura_2192-Gura_2191-Gura_2190-Gura_2189. Site: TTGTATACTGTATACAA at -224 (score 6.8). Genes: icd (GM21_1324): Isocitrate dehydrogenase [NADP] (EC 1.1.1.42); Monomeric isocitrate dehydrogenase [NADP] (EC 1.1.1.42); mdh (GM21_1325): Malate dehydrogenase (EC 1.1.1.37); Gura_2192 (GM21_1326): 2-oxoglutarate oxidoreductase, delta subunit, putative (EC 1.2.7.3); Gura_2191 (GM21_1327): 2-oxoglutarate oxidoreductase, alpha subunit (EC 1.2.7.3); Gura_2190 (GM21_1328): 2-oxoglutarate oxidoreductase, beta subunit (EC 1.2.7.3); Gura_2189 (GM21_1329): 2-oxoglutarate oxidoreductase, gamma subunit (EC 1.2.7.3).
- sdhR2. Site: TTGGATACTGTATACAA at -43 (score 6.2). Genes: sdhR2 (GM21_3878): Transcriptional regulator of central carbohydrate metabolism, GntR family.
- nuoA-1-nuoB-nuoC-nouD-nuoE-1-nouF-Gura_4238-nuoH-1-nuoI-1-nuoJ-nuoK-nuoL-1-nuoM-1-nuoN-2. Site: TTGTATACAGTATACCT at -145 (score 5.7). Genes: nuoA-1 (GM21_4010): NADH ubiquinone oxidoreductase chain A (EC 1.6.5.3); nuoB (GM21_4009): NADH-ubiquinone oxidoreductase chain B (EC 1.6.5.3); nuoC (GM21_4008): NADH-ubiquinone oxidoreductase chain C (EC 1.6.5.3); nouD (GM21_4007): NADH-ubiquinone oxidoreductase chain D (EC 1.6.5.3); nuoE-1 (GM21_4006): NADH-ubiquinone oxidoreductase chain E (EC 1.6.5.3); nouF (GM21_4005): NADH-ubiquinone oxidoreductase chain F (EC 1.6.5.3); Gura_4238 (GM21_4004): NADH-ubiquinone oxidoreductase chain G (EC 1.6.5.3); nuoH-1 (GM21_4003): NADH-ubiquinone oxidoreductase chain H (EC 1.6.5.3); nuoI-1 (GM21_4002): NADH-ubiquinone oxidoreductase chain I (EC 1.6.5.3); nuoJ (GM21_4001): NADH-ubiquinone oxidoreductase chain J (EC 1.6.5.3); nuoK (GM21_4000): NADH-ubiquinone oxidoreductase chain K (EC 1.6.5.3); nuoL-1 (GM21_3999): NADH-ubiquinone oxidoreductase chain L (EC 1.6.5.3); nuoM-1 (GM21_3998): NADH-ubiquinone oxidoreductase chain M (EC 1.6.5.3); nuoN-2 (GM21_3997): NADH-ubiquinone oxidoreductase chain N (EC 1.6.5.3).
- hemL. Site: AGGTATACTGTATACAA at -261 (score 5.7). Genes: hemL (GM21_4011): Glutamate-1-semialdehyde aminotransferase (EC 5.4.3.8).
- Gura_4160-Gura_4159. Site: TTGTATACAGTATCCAA at -120 (score 6.2). Genes: Gura_4160 (GM21_3877): K+ transport systems, NAD-binding component; Gura_4159 (GM21_3876): Sugar phosphate isomerases/epimerases.
